3-dehydroquinate biosynthesis I

Organisms with evidence: Escherichia coli str. K-12 substr. MG1655, Bacillus subtilis, Saccharomyces cerevisiae
Source: MetaCyc

Reactions in order:
1. phosphoenolpyruvate + D-erythrose 4-phosphate + H2O <=> 3-deoxy-D-arabino-heptulosonate 7-phosphate + phosphate (EC 2.5.1.54; DAHPSYN-RXN)
   enzyme: 3-deoxy-7-phosphoheptulonate synthase [Escherichia coli], encoded by aroG (b0754); cofactors: Fe2+; inhibited by 2-phospho-D-glycerate (competitive), L-alanine, 3-methylphosphoenolpyruvate (competitive), L-dihydrophenylalanine, L-phenylalanine (allosteric), 2,3-diphospho-D-glycerate (competitive), β-2-thienyl-D,L-Alanine, 3-propylphosphoenolpyruvate (competitive); located in cytosol
   enzyme: 3-deoxy-7-phosphoheptulonate synthase [Escherichia coli], encoded by aroH (b1704); activated by Fe2+; inhibited by L-tryptophan; located in cytosol
   enzyme: DAHP synthase, gene not recorded (protein AroA); activated by Co2+, Cd2+; inhibited by prephenate (allosteric), 3-bromopyruvate, Cu2+, p-hydroxymercuribenzoate, chorismate (allosteric)
   enzyme: 3-deoxy-7-phosphoheptulonate synthase [Escherichia coli], encoded by aroF (b2601); inhibited by phosphate (noncompetitive), L-tyrosine (competitive), 3-deoxy-D-arabino-heptulosonate 7-phosphate; located in cytosol
   enzyme: 3-deoxy-7-phosphoheptulonate synthase [Bacillus subtilis], encoded by aroA
2. 3-deoxy-D-arabino-heptulosonate 7-phosphate => 3-dehydroquinate + phosphate (EC 4.2.3.4; 3-DEHYDROQUINATE-SYNTHASE-RXN)
   enzyme: 3-dehydroquinate synthase [Escherichia coli], encoded by aroB (b3389); cofactors: Zn2+, NAD+, Co2+; inhibited by α-(2,6-anhydro-3-deoxy-D-arabino-heptulopyranosid)onate 7-phosphonate (competitive), 2-O-methyl cyclic 3-deoxy-D-arabino-heptulosonate 7-phosphate, β-(2,6-anhydro-3-deoxy-D-arabino-heptulopyranosid)onate 7-phosphate (competitive), a oxygen substituted quinate, 3-deoxy-D-arabino-heptulosonate 7-phosphate (competitive), α-(2,6-anhydro-3-deoxy-D-arabino-heptulopyranosid)onate 7-phosphate (competitive), NAD+; located in cytosol
   enzyme: 3-dehydroquinate synthase [Saccharomyces cerevisiae], encoded by ARO1 (YDR127W); located in cytosol
   enzyme: 3-dehydroquinate synthase, gene not recorded; cofactors: Mn2+, NAD+; inhibited by NADH, Cd2+, Cu2+
   enzyme: 3-dehydroquinate synthase [Bacillus subtilis], encoded by aroB; located in cytosol

Genes (6): aroG, aroH, aroF, aroA, aroB, ARO1

Identifier: PWY-6164
Pathway class: 3-Dehydroquinate Biosynthesis
Part of: chorismate biosynthesis I
Linked pathways: D-erythrose 4-phosphate -> pentose phosphate pathway (non-oxidative branch) I; 3-dehydroquinate -> chorismate biosynthesis from 3-dehydroquinate; phosphoenolpyruvate -> Glycolysis
Expected taxonomic range: Chlorophyta; Rhodophyta; Nephridiophagidae; Basidiomycota; Bacillariophyta; Oomycetes; Ascomycota; Apicomplexa; Viridiplantae; Bacteria
